Compound: Androst-4-ene-3alpha,17beta-diol diacetate
KEGG compound C15423
Also called: 3alpha,17beta-Diacetoxyandrost-4-ene

Properties:
- Formula: C23H34O4
- Exact mass: 374.2457
- Mol weight: 374.5137

Cross-references:
- PubChem: 17396420
- ChEBI: 79924
- NIKKAJI: J2.794.418C
